MIR526B (Homo sapiens): relations recorded in Comparative Toxicogenomics Database

MIR526B is affected by 17beta-estradiol [PMID 22113133]; benzo[a]pyrene [PMID 27901495].